Hong2009_CircadianClock (BioModels BIOMD0000000216)

Organism: Mammalia
Publication: PMID 19424508
Annotated as: KEGG map04710, GO:0042752

This a model from the article:
Minimum criteria for DNA damage-induced phase advances in circadian rhythms.
Hong CI, Zámborszky J, Csikász-Nagy A. PLoS Comput Biol. 2009 May;5(5):e1000384. 19424508,
Abstract:
Robust oscillatory behaviors are common features of circadian and cell cycle rhythms. These cyclic processes, however, behave distinctively in terms of their periods and phases in response to external influences such as light, temperature, nutrients, etc. Nevertheless, several links have been found between these two oscillators. Cell division cycles gated by the circadian clock have been observed since the late 1950s. On the other hand, ionizing radiation (IR) treatments cause cells to undergo a DNA damage response, which leads to phase shifts (mostly advances) in circadian rhythms. Circadian gating of the cell cycle can be attributed to the cell cycle inhibitor kinase Wee1 (which is regulated by the heterodimeric circadian clock transcription factor, BMAL1/CLK), and possibly in conjunction with other cell cycle components that are known to be regulated by the circadian clock (i.e., c-Myc and cyclin D1). It has also been shown that DNA damage-induced activation of the cell cycle regulator, Chk2, leads to phosphorylation and destruction of a circadian clock component (i.e., PER1 in Mus or FRQ in Neurospora crassa). However, the molecular mechanism underlying how DNA damage causes predominantly phase advances in the circadian clock remains unknown. In order to address this question, we employ mathematical modeling to simulate different phase response curves (PRCs) from either dexamethasone (Dex) or IR treatment experiments. Dex is known to synchronize circadian rhythms in cell culture and may generate both phase advances and delays. We observe unique phase responses with minimum delays of the circadian clock upon DNA damage when two criteria are met: (1) existence of an autocatalytic positive feedback mechanism in addition to the time-delayed negative feedback loop in the clock system and (2) Chk2-dependent phosphorylation and degradation of PERs that are not bound to BMAL1/CLK.
The original xpp file of the model is available as a supplement of the article (Text S1).

Compartments: system (size 1) GO:0005623

Species
- M: initial 1.4; CHEBI:33699; KEGG C00046
- TF: initial 0.13; UniProt P49759 CLK1; UniProt O00327 BMAL1
- CP: initial 0.037; UniProt O15516 CLOCK
- CP2: initial 0.046; UniProt O15516 CLOCK
- IC: initial 0.37; UniProt P49759 CLK1; UniProt O00327 BMAL1; UniProt O15516 CLOCK. Inactive complex of clock dimers and transcription factor: IC= TFtot-TF
- CPtot: fixed

Reactions
1. r1: (nothing) => M
   rate = system * function_4_r1(Dex, system)
2. r2: (nothing) => M
   modifier: TF (raises the rate)
   rate = system * function_4_r2(J, TF, kms, n, system)
3. r3: M => (nothing)
   rate = system * kmd * M
4. r4: (nothing) => CP
   modifier: M (raises the rate)
   rate = system * function_1(kcps, M)
5. r5: CP => (nothing)
   rate = system * kcpd * CP
6. r6: 2 CP => CP2
   rate = system * ka * CP^2
7. r7: CP2 => 2 CP
   rate = system * kd * CP2
8. r8: CP => (nothing)
   modifiers: CP2 (lowers the rate), IC (lowers the rate)
   rate = system * function_4_r8(CP, CP2, IC, Jp, kp1, system)
9. r9: CP => (nothing)
   rate = system * chk2 * CP
10. r10: IC => CP2 + TF
   rate = system * kicd * IC
11. r11: CP2 => (nothing)
   rate = system * kcp2d * CP2
12. r12: CP2 + TF => IC
   rate = system * kica * CP2 * TF
13. r13: CP2 => (nothing)
   modifiers: CP (lowers the rate), IC (lowers the rate)
   rate = system * function_4_r13(CP, CP2, IC, Jp, kp2, system)
14. r14: CP2 => (nothing)
   rate = system * chk2 * CP2
15. r15: IC => TF
   rate = system * kcp2d * IC
16. r16: IC => TF
   rate = system * chk2c * IC
17. r17: IC => TF
   modifiers: CP2 (lowers the rate), CP (lowers the rate)
   rate = system * function_4_r17(CP, CP2, IC, Jp, kp2, system)

Rules and equations
- CPtot = CP + 2 * CP2 + 2 * IC

Functions
- function_4_r1(Dex, system) = Dex / system
- function_4_r8(CP, CP2, IC, Jp, kp1, system) = kp1 * CP / (Jp + CP + 2 * CP2 + 2 * IC) / system
- function_4_r2(J, TF, kms, n, system) = kms * TF^n / (J^n + TF^n) / system
- function_4_r17(CP, CP2, IC, Jp, kp2, system) = kp2 * IC / (Jp + CP + 2 * CP2 + 2 * IC) / system
- function_4_r13(CP, CP2, IC, Jp, kp2, system) = kp2 * CP2 / (Jp + CP + 2 * CP2 + 2 * IC) / system
- function_1(kcps, M) = kcps * M

Parameters
Dex = 0; kms = 1; n = 2; J = 0.3; kmd = 0.1; kcps = 0.5; kcpd = 0.525; ka = 100; kd = 0.01; kp1 = 10; Jp = 0.05; chk2 = 0
kicd = 0.01; kcp2d = 0.0525; kica = 20; chk2c = 0; kp2 = 0.1; ICtot (TFtot) = 1